Organism: Rattus norvegicus

Ligands in cell-cell communication lists:
1. Adcyap1 (Pituitary adenylate cyclase-activating polypeptide): listed by ConnectomeDB2025; inferred from the human pair; PMID 1335692
2. Sct (Secretin): listed by ConnectomeDB2025; PMID 7612008, 7782300, 8579602, 9437714, 9440501
3. Vip (VIP peptides): listed by ConnectomeDB2025; inferred from the human pair; PMID 1646711

Receptor: Sctr
Protein name: Secretin receptor